MNXR129443: reaction in the MetaNetX namespace

Reaction: 2 Peptide (MNXM1104003) = Immunoglobulin G3 (MNXM167986) + H2O (WATER)
Not balanced or not checked.

The same reaction in each source database:
- SABIO-RK 10102: H2O + Immunoglobulin G3 = 2 Peptide
